# NtdR regulon

Organism: Bacillus licheniformis DSM 13
Source: RegPrecise 3
Regulator type: Transcription factor
Regulation mode: activator
Size: 4 genes in 2 operons
Method: comparative genomics reconstruction; positions are relative to the first gene's start codon

Regulated operons:
Operon ntdA-ntdB-ntdC
  Site: ATGGTATCGATTCCAT at -77 (score 5.8)
  ntdA (BLi03946): NTD biosynthesis operon protein NtdA
  ntdB (BLi03945): NTD biosynthesis operon putative hydrolase NtdB (EC 3.-.-.-)
  ntdC (BLi03944): NTD biosynthesis operon putative oxidoreductase NtdC (EC 1.-.-.-)
Operon ntdR
  Site: ATGGAATCGATACCAT at -45 (score 5.8)
  ntdR (BLi03947): Transcriptional regulator of neotrehalosadiamine utilization, LacI family

Biological process: Neotrehalosadiamine biosynthesis
Effector: 3,3'-neotrehalosadiamine
Regulator family: LacI
Regulator locus tag: BLi03947
Regulog: NtdR - Bacillales
